Organism: Escherichia coli str. K-12 substr. MG1655
Source: RegPrecise 3
Regulator type: Transcription factor
Regulation mode: activator
Size: 1 genes in 1 operons
Method: comparative genomics reconstruction; positions are relative to the first gene's start codon

Regulated operons:
- zntA. Site: ACTCTGGAGTCGACTCCAGAGT at -64 (score 7.7). Genes: zntA (b3469): Lead, cadmium, zinc and mercury transporting ATPase (EC 3.6.3.3) (EC 3.6.3.5); Copper-translocating P-type ATPase (EC 3.6.3.4).

Regulon: ZntR regulon
Biological process: Zinc resistance
Effector: Zinc ion, (Zn2+)
Regulator family: MerR
Regulator locus tag: b3292
Regulog: ZntR - Enterobacteriales
